Valine, leucine and isoleucine biosynthesis (SABIO-RK pathway)
Class: Amino Acid Metabolism

1. L-Isoleucine + 2-Oxoglutarate <-> L-Glutamate + 3-Methyl-2-oxopentanoate
   branched-chain-amino-acid transaminase (EC 2.6.1.42): Arabidopsis thaliana BCAT3 (Q9M401); Methanococcus aeolicus ilvE (A6UWA0)
   cofactors: Pyridoxal phosphate
2. NAD+ + H2O + L-Isoleucine <-> NADH + H+ + NH3 + (S)-3-Methyl-2-oxopentanoate
3. L-Isoleucine + 2-Oxoglutarate <-> L-Glutamate + (S)-3-Methyl-2-oxopentanoate
   branched-chain-amino-acid transaminase (EC 2.6.1.42): Bacillus anthracis ilvE1 (Q81JD6); Bacillus cereus ilvE (Q84CY6); Bacillus subtilis ilvE (O31461), ilvK (P39576); Rattus norvegicus Bcat1 (P54690)
   activators (+): 1,4-Dithiothreitol
   cofactors: Pyridoxal phosphate
4. NAD+ + H2O + L-Isoleucine <-> NADH + H+ + NH3 + 3-Methyl-2-oxopentanoate
   phenylalanine dehydrogenase (EC 1.4.1.20): Bacillus badius pdh (Q59224); Lysinibacillus sphaericus pdh (P23307); Thermoactinomyces intermedius pdh (P22823)
   valine dehydrogenase (NADP+) (EC 1.4.1.8): Streptomyces fradiae vdh (P40176)
5. L-Leucine + 2-Oxoglutarate <-> L-Glutamate + 4-Methyl-2-oxopentanoate
   branched-chain-amino-acid transaminase (EC 2.6.1.42): Arabidopsis thaliana BCAT4 (Q9LE06), BCAT3 (Q9M401), BCAT2 (Q9M439); Bacillus anthracis ilvE1 (Q81JD6); Bacillus brevis; Bacillus cereus ilvE (Q84CY6); Bacillus subtilis ilvE (O31461), ilvK (P39576); Homo sapiens BCAT2 (O15382), BCAT1 (P54687); Methanococcus aeolicus ilvE (A6UWA0); Rattus norvegicus Bcat1 (P54690)
   aromatic-amino-acid transaminase (EC 2.6.1.57): Bacillus brevis
   aspartate transaminase (EC 2.6.1.1): Bacillus brevis
   methionine transaminase (EC 2.6.1.88): Arabidopsis thaliana BCAT4 (Q9LE06)
   2-aminoadipate transaminase (EC 2.6.1.39): Thermus thermophilus lysN (Q72LL6)
   activators (+): 1,4-Dithiothreitol
   inhibitors (-): Gabapentin
   cofactors: Pyridoxal phosphate
6. L-Valine + 2-Oxoglutarate <-> L-Glutamate + alpha-Ketovaline
   branched-chain-amino-acid transaminase (EC 2.6.1.42): Arabidopsis thaliana BCAT3 (Q9M401); Bacillus anthracis ilvE1 (Q81JD6); Bacillus cereus ilvE (Q84CY6); Bacillus subtilis ilvE (O31461), ilvK (P39576); Homo sapiens BCAT2 (O15382); Methanococcus aeolicus ilvE (A6UWA0); Rattus norvegicus Bcat2 (O35854), Bcat1 (P54690)
   activators (+): 1,4-Dithiothreitol
   cofactors: Pyridoxal phosphate
7. 3-Isopropylmalate <-> H2O + 2-Isopropylmaleate
   3-isopropylmalate dehydratase (EC 4.2.1.33): Methanocaldococcus jannaschii leuC (P81291), leuD (Q58673)
8. NAD+ + 3-Isopropylmalate <-> NADH + H+ + 3-Carboxy-4-methyl-2-oxopentanoate
9. (R)-2,3-Dihydroxy-3-methylbutanoate <-> H2O + alpha-Ketovaline
10. NADP+ + (R)-2,3-Dihydroxy-3-methylbutanoate <-> H+ + NADPH + 3-Hydroxy-3-methyl-2-oxobutanoate
   ketol-acid reductoisomerase (EC 1.1.1.86): Escherichia coli ilvC (P05793)
   cofactors: Mg2+; Mn2+
11. CO2 + 2-Acetolactate <-> 2 Pyruvate
   acetolactate synthase (EC 2.2.1.6): Arabidopsis thaliana ALS (P17597); Escherichia coli ilvM (P0ADG1), gcl (P0AEP7), ilvG (P0DP90); Lactococcus lactis subsp. lactis; Nicotiana tabacum ALS SURB (P09114), ALS SURA (P09342)
   inhibitors (-): L-Isoleucine; L-Leucine; L-Valine
   cofactors: FAD; Mg2+; Thiamine diphosphate
12. (R)-2,3-Dihydroxy-3-methylpentanoate <-> H2O + (S)-3-Methyl-2-oxopentanoate
13. NADP+ + (R)-2,3-Dihydroxy-3-methylpentanoate <-> H+ + NADPH + (R)-3-Hydroxy-3-methyl-2-oxopentanoate
14. Coenzyme A + 2-Isopropylmalate <-> H2O + Acetyl-CoA + alpha-Ketovaline
   2-isopropylmalate synthase (EC 2.3.3.13): Mycobacterium tuberculosis leuA (P9WQB3)
   activators (+): Ca2+; Co2+; K+; Li+; Mg2+; Mn2+; NH4+; Na+; Rb+
   inhibitors (-): (S)-2-Hydroxyisovalerate; Zn2+; dethio-CoA
15. 2-Isopropylmalate <-> H2O + 2-Isopropylmaleate
   3-isopropylmalate dehydratase (EC 4.2.1.33): Methanocaldococcus jannaschii leuC (P81291), leuD (Q58673)
16. CO2 + (S)-2-Acetolactate <-> 2 Pyruvate
   acetolactate synthase (EC 2.2.1.6): Escherichia coli ilvM (P0ADG1), ilvG (P0DP90)
   inhibitors (-): 2-Oxobutyrate; Benzaldehyde
17. (S)-2-Acetolactate <-> 3-Hydroxy-3-methyl-2-oxobutanoate
18. L-Threonine <-> NH3 + 2-Oxobutyrate
   L-serine ammonia-lyase (EC 4.3.1.17): Rattus norvegicus Sds (P09367)
   threonine ammonia-lyase (EC 4.3.1.19): Arabidopsis thaliana OMR1 (Q9ZSS6); Bacillus subtilis ilvA (P37946); Escherichia coli tdcB (P0AGF6); Homo sapiens SDS (P20132), SDSL (Q96GA7); Salmonella typhimurium tdcB (P11954)
   activators (+): AMP; CMP; K+; Reduced glutathione; Valine
   inhibitors (-): Isoleucine
   cofactors: Pyridoxal phosphate
19. NAD+ + H2O + L-Leucine <-> NADH + H+ + NH3 + 4-Methyl-2-oxopentanoate
   phenylalanine dehydrogenase (EC 1.4.1.20): Bacillus badius pdh (Q59224); Lysinibacillus sphaericus pdh (P23307); Thermoactinomyces intermedius pdh (P22823)
   valine dehydrogenase (NADP+) (EC 1.4.1.8): Streptomyces fradiae vdh (P40176)
20. 2,3-Dihydroxy-3-methylbutanoate <-> H2O + alpha-Ketovaline
   dihydroxy-acid dehydratase (EC 4.2.1.9): Spinacia oleracea
21. Pyruvate + L-Valine <-> L-Alanine + alpha-Ketovaline
22. NAD+ + H2O + L-Valine <-> NADH + H+ + NH3 + alpha-Ketovaline
   valine dehydrogenase (NADP+) (EC 1.4.1.8): Streptomyces albus vdh (O69056); Streptomyces fradiae vdh (P40176)
   phenylalanine dehydrogenase (EC 1.4.1.20): Bacillus badius pdh (Q59224); Lysinibacillus sphaericus pdh (P23307)
23. CO2 + 4-Methyl-2-oxopentanoate <-> 3-Carboxy-4-methyl-2-oxopentanoate
24. Pyruvate + 2-Oxobutyrate <-> CO2 + (S)-2-Aceto-2-hydroxybutanoate
   acetolactate synthase (EC 2.2.1.6): Escherichia coli ilvM (P0ADG1), ilvG (P0DP90)
25. Pyruvate + H2O + Acetyl-CoA <-> Coenzyme A + D-Citramalate
   2-isopropylmalate synthase (EC 2.3.3.13): Mycobacterium tuberculosis leuA (P9WQB3)
26. (S)-2-Aceto-2-hydroxybutanoate <-> (R)-3-Hydroxy-3-methyl-2-oxopentanoate
27. D-Citramalate <-> H2O + 2-Methylmaleate
   (R)-2-methylmalate dehydratase (EC 4.2.1.35): Methanocaldococcus jannaschii leuC (P81291), leuD (Q58673)
28. H2O + 2-Methylmaleate <-> D-erythro-3-Methylmalate